lipoyl(octanoyl) transferase
KEGG ortholog K03801
Symbol: lipB
EC: 2.3.1.181

[Reactions catalysed]
  Octanoyl-[acp] + [Lipoyl-carrier protein]-L-lysine <=> [Protein]-N6-(octanoyl)-L-lysine + Acyl-carrier protein (R07766)
  Lipoyl-[acp] + [Lipoyl-carrier protein]-L-lysine <=> Protein N6-(lipoyl)lysine + Acyl-carrier protein (R07769)
  Octanoyl-[acp] + Lipoyl-carrier protein E2 <=> [Lipoyl-carrier protein E2]-N6-octanoyl-L-lysine + Acyl-carrier protein (R12427)
  Octanoyl-[acp] + Glycine cleavage system H <=> [Glycine cleavage system H]-N6-octanoyl-L-lysine + Acyl-carrier protein (R12428)

[Pathways]
  Lipoic acid metabolism (map00785)
  Metabolic pathways (map01100)
  Biosynthesis of cofactors (map01240)

[Modules]
  Lipoic acid biosynthesis, plants and bacteria, octanoyl-ACP => dihydrolipoyl-E2/H (M00881)

[Functional classification]
  Enzymes > 2. Transferases > 2.3  Acyltransferases > 2.3.1  Transferring groups other than aminoacyl groups > 2.3.1.181  lipoyl(octanoyl) transferase

[Genes in model organisms]
  Homo sapiens (human): LIPT2
  Arabidopsis thaliana (thale cress): AT1G47578, AT4G31050
  Escherichia coli K-12 MG1655: lipB
  Oryza sativa japonica (Japanese rice): 4352692
  Mycobacterium tuberculosis H37Rv: lipB
  Pseudomonas aeruginosa PAO1: lipB
  Synechocystis sp. PCC 6803: lipB

[Cross-references]
  COG: COG0321
  GO: 0033819

[References]
  Reed KE and Cronan JE Jr. Lipoic acid metabolism in Escherichia coli: sequencing and functional characterization of the lipA and lipB genes. J Bacteriol 175:1325-36 (1993) PMID:8444795
